hexadecenoate (cpd15237) in ModelSEED biochemistry

formula C16H29O2, charge -1, mass 253.0

Synonyms: Hexadecenoate (n-C16:1)

BiGG hdcea

Formed in:
- H2O + Hexadecenoyl-ACP <=> ACP + hexadecenoate (rxn08437, EC 3.1.2.14)
- H2O + Hexadecenoyl-CoA <=> CoA + 2 H+ + hexadecenoate (rxn08443)
- hexadecenoate [inside] <=> hexadecenoate [outside] (rxn08705)
- H2O + 1-hexadec-9-enoyl-sn-glycerol 3-phosphate <=> 2 H+ + Glycerol-3-phosphate + hexadecenoate (rxn08800, EC 3.1.1.5)
- H2O + 1-Acyl-sn-glycero-3-phosphoethanolamine hexadec-9-enoyl <=> H+ + Glycerophosphoethanolamine + hexadecenoate (rxn08807, EC 3.1.1.5)
- H2O + 1-Acyl-sn-glycero-3-phosphoglycerol hexadec-9-enoyl <=> H+ + Glycerophosphoglycerol + hexadecenoate (rxn08814, EC 3.1.1.5)
- H2O + 2-hexadec-9-enoyl-sn-glycerol 3-phosphate <=> 2 H+ + Glycerol-3-phosphate + hexadecenoate (rxn08821, EC 3.1.1.5)
- H2O + 2-Acyl-sn-glycero-3-phosphoethanolamine hexadec-9-enoyl <=> H+ + Glycerophosphoethanolamine + hexadecenoate (rxn08842, EC 3.1.1.5)
- H2O + 2-Acyl-sn-glycero-3-phosphoglycerol hexadec-9-enoyl <=> H+ + Glycerophosphoglycerol + hexadecenoate (rxn08849, EC 3.1.1.5)
- H2O + 1,2-dihexadec-9-enoyl-sn-glycerol 3-phosphate <=> H+ + hexadecenoate + 2-hexadec-9-enoyl-sn-glycerol 3-phosphate (rxn09127, EC 3.1.1.32)
- H2O + phosphatidylethanolamine dihexadec-9enoyl <=> H+ + hexadecenoate + 2-Acyl-sn-glycero-3-phosphoethanolamine hexadec-9-enoyl (rxn09134, EC 3.1.1.32)
- H2O + Phosphatidylglycerol dihexadec-9-enoyl <=> H+ + hexadecenoate + 2-Acyl-sn-glycero-3-phosphoglycerol hexadec-9-enoyl (rxn09141, EC 3.1.1.32)
- H2O + 1,2-dihexadec-9-enoyl-sn-glycerol 3-phosphate <=> H+ + hexadecenoate + 1-hexadec-9-enoyl-sn-glycerol 3-phosphate (rxn09148, EC 3.1.1.4)
- H2O + phosphatidylethanolamine dihexadec-9enoyl <=> H+ + hexadecenoate + 1-Acyl-sn-glycero-3-phosphoethanolamine hexadec-9-enoyl (rxn09155, EC 3.1.1.4)
- H2O + Phosphatidylglycerol dihexadec-9-enoyl <=> H+ + hexadecenoate + 1-Acyl-sn-glycero-3-phosphoglycerol hexadec-9-enoyl (rxn09162, EC 3.1.1.4)
- 13 NADPH + Acetyl-CoA + 19 H+ + 7 Malonyl-CoA <=> 6 H2O + 13 NADP + 8 CoA + 7 CO2 + hexadecenoate (rxn10036)
- H2O + Lecithin <=> H+ + 0.36 Palmitate + 0.02 Myristic acid + 0.07 hexadecenoate + 0.5 octadecenoate + 0.05 tetradecenoate + acyl-glycerophosphocholine (rxn10079)
- H2O + Phospatidylglycerol (Ecoli) <=> H+ + 0.36 Palmitate + 0.02 Myristic acid + 0.07 hexadecenoate + 0.5 octadecenoate + 0.05 tetradecenoate + acyl-glycerophosphoglycerol (rxn10080)
- H2O + Phosphatidylethanolamine (Ecoli) <=> H+ + 0.36 Palmitate + 0.02 Myristic acid + 0.07 hexadecenoate + 0.5 octadecenoate + 0.05 tetradecenoate + acyl-glycerophosphoethanolamine (rxn10081)
- H2O + acyl-glycerophosphoglycerol <=> H+ + 0.36 Palmitate + Glycerophosphoglycerol + 0.02 Myristic acid + 0.07 hexadecenoate + 0.5 octadecenoate + 0.05 tetradecenoate (rxn10082)
- H2O + acyl-glycerophosphoethanolamine <=> H+ + 0.36 Palmitate + Glycerophosphoethanolamine + 0.02 Myristic acid + 0.07 hexadecenoate + 0.5 octadecenoate + 0.05 tetradecenoate (rxn10083)
- H2O + acyl-glycerophosphocholine <=> H+ + 0.36 Palmitate + Glycerophosphocholine + 0.02 Myristic acid + 0.07 hexadecenoate + 0.5 octadecenoate + 0.05 tetradecenoate (rxn10084)
- 3 NADPH + O2 + 4 H+ + Malonyl-CoA + Myristic acid <=> 3 H2O + 3 NADP + CoA + CO2 + hexadecenoate (rxn10665)
- H2O + 0.01 episterol ester, yeast-specific <=> H+ + 0.02 Palmitate + 0.03 ocdca + 0.015 Myristic acid + 0.01 Episterol + 0.655 hexadecenoate + 0.01 hexacosanoate + 0.27 octadecenoate (rxn13255)
- H2O + 0.01 ergosterol-ester <=> 0.02 Palmitate + 0.03 ocdca + 0.01 Ergosterol + 0.015 Myristic acid + 0.655 hexadecenoate + 0.01 hexacosanoate + 0.27 octadecenoate (rxn13258)
- H2O + 0.01 fecosterol ester, yeast-specific <=> H+ + 0.02 Palmitate + 0.03 ocdca + 0.01 Fecosterol + 0.015 Myristic acid + 0.655 hexadecenoate + 0.01 hexacosanoate + 0.27 octadecenoate (rxn13288)
- H2O + 0.01 lanosterol ester, yeast-specific <=> H+ + 0.02 Palmitate + 0.03 ocdca + 0.01 Lanosterol + 0.015 Myristic acid + 0.655 hexadecenoate + 0.01 hexacosanoate + 0.27 octadecenoate (rxn13336)
- H2O + 0.005 1-Phosphatidyl-myo-inositol <=> 0.27 Palmitate + 0.5 sn-glycero-3-Phospho-1-inositol + 0.05 ocdca + 0.02 Decanoate + 0.06 ddca + 0.1 Myristic acid + 0.17 hexadecenoate + 0.24 octadecenoate + 0.09 octadecadienoate (n-C18:2) (rxn13381)
- H2O + 0.005 Lecithin <=> 0.27 Palmitate + 0.5 Glycerophosphocholine + 0.05 ocdca + 0.02 Decanoate + 0.06 ddca + 0.1 Myristic acid + 0.17 hexadecenoate + 0.24 octadecenoate + 0.09 octadecadienoate (n-C18:2) (rxn13382)
- H2O + 0.01 Triglyceride <=> 0.27 Palmitate + 0.05 ocdca + 0.02 Decanoate + 0.06 ddca + 0.1 Myristic acid + 0.01 1,2-Diacylglycerol, yeast-specific + 0.17 hexadecenoate + 0.24 octadecenoate + 0.09 octadecadienoate (n-C18:2) (rxn13401)
- H2O + 0.01 zymosterol ester, yeast-specific <=> H+ + 0.02 Palmitate + 0.03 ocdca + 0.01 Zymosterol + 0.015 Myristic acid + 0.655 hexadecenoate + 0.01 hexacosanoate + 0.27 octadecenoate (rxn13417)
- H2O + Phosphatidylethanolamine <=> 0.065 Palmitate + 0.01 ocdca + 0.06 fa1 + 0.065 fa11 + 0.165 fa3 + 0.075 fa6 + 0.19 hexadecenoate + 0.125 octadecenoate + acyl-glycerophosphoethanolamine + 0.035 Iso-C13:0 + 0.015 heptadecanoate (n-C17:0) + 0.125 heptadecenoate (n-C17:1) + 0.06 pentadecenoate (n-C15:1) + 0.01 pentadecanoate (n-C15:0) (rxn13738)
- H2O + Phosphatidylglycerol <=> 0.065 Palmitate + 0.01 ocdca + 0.06 fa1 + 0.065 fa11 + 0.165 fa3 + 0.075 fa6 + 0.19 hexadecenoate + 0.125 octadecenoate + acyl-glycerophosphoglycerol + 0.035 Iso-C13:0 + 0.015 heptadecanoate (n-C17:0) + 0.125 heptadecenoate (n-C17:1) + 0.06 pentadecenoate (n-C15:1) + 0.01 pentadecanoate (n-C15:0) (rxn13739)
- H2O + 0.005 Lecithin <=> H+ + 0.27 Palmitate + 0.5 Glycerophosphocholine + 0.05 ocdca + 0.02 Decanoate + 0.06 ddca + 0.1 Myristic acid + 0.17 hexadecenoate + 0.24 octadecenoate + 0.09 octadecynoate (rxn30421)
- H2O + 0.02 acyl-glycerolphosphoglycerol (S. typhimurium) <=> H+ + 0.69 Palmitate + 0.02 ocdca + Glycerophosphoglycerol + 0.13 Myristic acid + 0.04 hexadecenoate + 0.03 octadecenoate + 0.03 octadecynoate + 0.06 Octadecatetraenoic acid (n-C18:4) (rxn30489)
- H2O + 0.02 acyl-glycerophosphoethanolamine (S. typhimurium) <=> H+ + 0.69 Palmitate + Glycerophosphoethanolamine + 0.02 ocdca + 0.13 Myristic acid + 0.04 hexadecenoate + 0.03 octadecenoate + 0.03 octadecynoate + 0.06 Octadecatetraenoic acid (n-C18:4) (rxn30490)
- H2O + 0.02 Phosphatidylglycerol (S. typhimurium) <=> H+ + 0.69 Palmitate + 0.02 ocdca + 0.13 Myristic acid + 0.04 hexadecenoate + 0.03 octadecenoate + 0.03 octadecynoate + 0.02 acyl-glycerolphosphoglycerol (S. typhimurium) + 0.06 Octadecatetraenoic acid (n-C18:4) (rxn30517)
- H2O + 0.02 Phosphatidylethanolamine (S. typhimurium) <=> H+ + 0.69 Palmitate + 0.02 ocdca + 0.13 Myristic acid + 0.04 hexadecenoate + 0.03 octadecenoate + 0.03 octadecynoate + 0.02 acyl-glycerophosphoethanolamine (S. typhimurium) + 0.06 Octadecatetraenoic acid (n-C18:4) (rxn30518)
- NADH + O2 + H+ + Palmitate <=> 2 H2O + NAD + hexadecenoate (rxn33900, EC 1.14.99.-)
Consumed in:
- ATP + hexadecenoate + 2-Acyl-sn-glycero-3-phosphoethanolamine hexadec-9-enoyl <=> PPi + AMP + phosphatidylethanolamine dihexadec-9enoyl (rxn07950, EC 2.3.1.40)
- ATP + hexadecenoate + 2-Acyl-sn-glycero-3-phosphoglycerol hexadec-9-enoyl <=> PPi + AMP + Phosphatidylglycerol dihexadec-9-enoyl (rxn07964, EC 2.3.1.40)
- ATP + ACP + hexadecenoate <=> PPi + AMP + H+ + Hexadecenoyl-ACP (rxn08017, EC 6.2.1.20)
- ATP [inside] + CoA [inside] + H+ [inside] + hexadecenoate [outside] <=> PPi [inside] + AMP [inside] + Hexadecenoyl-CoA [inside] (rxn08453, EC 6.2.1.3)
- ATP + CoA + H+ + hexadecenoate <=> PPi + AMP + Hexadecenoyl-CoA (rxn09450)
- 7 H2O + ATP + 7 NAD + 8 CoA + 6 FAD + hexadecenoate <=> 7 NADH + PPi + AMP + 8 Acetyl-CoA + 7 H+ + 6 FADH2 (rxn10663)
- NADH + O2 + H+ + hexadecenoate <=> 2 H2O + NAD + Hexadecadienoic Acid (rxn33902, EC 1.14.99.-)
- ATP + CoA + hexadecenoate <=> PPi + AMP + C (rxn33913, EC 6.2.1.3)